Ceftobiprole (USAN/INN)
KEGG drug D08885

Properties:
- Formula: C20H22N8O6S2
- Exact mass: 534.1104
- Mol weight: 534.57

Efficacy:
- Antibiotic, Cell wall biosynthesis inhibitor

Targets:
- penicillin binding protein

Pathways of the targets:
- Peptidoglycan biosynthesis (ko00550)

Interactions:
- Drug interaction

Class:
- Antibacterial
- DG01710  beta-Lactam antibiotic
- DG01714  Cephalosporin skeleton group
- DG01488  Cephem
- DG01804  Oxyimino beta-lactam

Classification:
- USP drug classification > Antibacterials > Beta-lactam, Cephalosporins > Ceftobiprole
- Drug groups > Antibacterial > DG01710  beta-Lactam antibiotic > DG01714  Cephalosporin skeleton group > DG01488  Cephem > DG01209  Ceftobiprole
- Drug groups > Antibacterial > DG01804  Oxyimino beta-lactam > DG01209  Ceftobiprole
- Antimicrobials > Antibacterials > Cell wall biosynthesis inhibitor, beta-lactam > Other cephalosporin

Comment:
- beta-Lactam, Cephalosporin, broad spectrum
- See Ceftobiprole medocaril
- Chemical structure group: DG01209
- Product (DG01209): D08886<US>

Cross-references:
- CAS: 209467-52-7
- PubChem: 96025568
- ChEBI: 140407
- LigandBox: D08885
- NIKKAJI: J1.478.123D
